Organism: Homo sapiens
Category: Metabolite Pathway / Metabolic

Compounds and other labels in the diagram
Amino acids; Protein

Pathway: Amaranthus tuberculatus pollen Drug Metabolism (SMP0128363)